MNXR183475: L-threonylcarbamoyladenylate:adenine in tRNA N6-L-threonylcarbamoyltransferase

Reaction: L-threonylcarbamoyladenylate (MNXM145767) + tRNA adenine (MNXM740274) = AMP (MNXM728294) + N6-L-Threonylcarbamoyladenine in tRNA (MNXM744131)
Not balanced or not checked.
Compounds:
- L-threonylcarbamoyladenylate (MNXM145767; chebi:73682), C15H19N6O11P, charge -2, SMILES C[C@@H](O)[C@H](NC(=O)OP(=O)([O-])OC[C@H]1O[C@@H](N2C=NC3=C2N=CN=C3N)[C@H](O)[C@@H]1O)C(=O)[O-]
- tRNA adenine (MNXM740274; seedM:cpd17469)
- AMP (MNXM728294; chebi:456215), C10H12N5O7P, charge -2, SMILES NC1=NC=NC2=C1N=CN2[C@@H]1O[C@H](COP(=O)([O-])[O-])[C@@H](O)[C@H]1O
- N6-L-Threonylcarbamoyladenine in tRNA (MNXM744131; seedM:cpd31320)
EC numbers: 2.6.99.4 (Transferred entry: 2.3.1.234)

The same reaction in each source database:
- ModelSEED rxn40394 (L-threonylcarbamoyladenylate:adenine in tRNA N6-L-threonylcarbamoyltransferase): tRNA adenine + L-Threonylcarbamoyladenylate = AMP + H+ + N6-L-Threonylcarbamoyladenine in tRNA
